(S)-allantoin degradation in Oryza sativa subsp. japonica (Rice)

Class: Nitrogen metabolism

Sub-pathway: allantoate from (S)-allantoin
Step 1 of 1: Probable allantoinase, gene ALN (Os04g0680400), UniProt B9FDB8, EC 3.5.2.5
  (S)-allantoin + H2O = allantoate + H(+) [RHEA:17029]
  Cofactors: Zn(2+)

Sub-pathway: glyoxylate from (S)-ureidoglycolate
Step 1 of 1: Ureidoglycolate hydrolase, gene UAH (Os12g0597500), UniProt Q2QMN7, EC 3.5.1.116
  (S)-ureidoglycolate + H2O + 2 H(+) = glyoxylate + 2 NH4(+) + CO2 [RHEA:19809] PMID:23940254
  Cofactors: Mn(2+), Ni(2+), Co(2+)
  Location: Endoplasmic reticulum
  Evidence for the pathway: experimental (PMID:23940254)
